Nucleotide Excision Repair (SMP0000478, PW000457)

Organism: Homo sapiens
Category: Metabolite Pathway / Metabolic

Description:
In order to pass genetic information from one generation to the next, all organisms must accurately replicate their genomes during each cell division. This includes the nuclear genome and mitochondrial and chloroplast genomes. These are normally replicated with high fidelity that is achieved through the action of accurate DNA repair. Nucleotide Excision Repair is one os several mechanisms of DNA repair. Nucleotide excision repair (NER) operates on base damage caused by exogenous agents (such as mutagenic and carcinogenic chemicals and photoproducts generated by sunlight exposure) that cause alterations in the chemistry and structure of the DNA duplex . Such damage is recognized by a protein called XPC, which is stably bound to another protein called HHRAD23B (R23). The binding of the XPC–HHRAD23 heterodimeric subcomplex is followed by the binding of several other proteins (XPA, RPA, TFIIH and XPG). Of these, XPA and RPA are believed to facilitate specific recognition of base damage. TFIIH is a subcomplex of the RNA polymerase II transcription initiation machinery which also operates during NER. It consists of six subunits and contains two DNA helicase activities (XPB and XPD) that unwind the DNA duplex in the immediate vicinity of the base damage. This local denaturation generates a bubble in the DNA, the ends of which comprise junctions between duplex and single-stranded DNA. The subsequent binding of the ERCC1–XPF heterodimeric subcomplex generates a completely assembled NER multiprotein complex. XPG is a duplex/single-stranded DNA endonuclease that cuts the damaged strand at such junctions 3’ to the site of base damage. Conversely, the ERCC1–XPF heterodimeric protein is a duplex/single-stranded DNA endonuclease that cuts the damaged strand at such junctions 5’ to the site of base damage. This bimodal incision generates an oligonucleotide fragment 27–30 nucleotides in length which includes the damaged base. This fragment is excised from the genome, concomitant with restoring the potential 27–30 nucleotide gap by repair synthesis. Repair synthesis requires DNA polymerases or , as well as the accessory replication proteins PCNA, RPA and RFC. The covalent integrity of the damaged strand is then restored by DNA ligase. Collectively, these biochemical events return the damaged DNA to its native chemistry and configuration. ERCC1, excision repair cross-complementing 1; PCNA, proliferating cell nuclear antigen; POL, polymerase; RFC, replication factor C; RPA, replication protein A; TFIIH, transcription factor IIH; XP, xeroderma pigmentosum.

References:
PMID 18166979, PMID 11900249, PMID 2184031, PMID 8786141, PMID 1729695, PMID 14702039